Curated chemical-gene interactions, Comparative Toxicogenomics Database
Organism: Homo sapiens

The compound results in decreased expression of protein alternative form:
- CFLAR (PMID 16868541)

Interactions in context:
- [Doxorubicin co-treated with the compound] results in increased cleavage of BID protein (PMID 16868541)
- [Doxorubicin co-treated with the compound] results in increased cleavage of and results in increased activity of CASP3 protein (PMID 16868541)
- [Doxorubicin co-treated with the compound] results in increased cleavage of and results in increased activity of CASP8 protein (PMID 16868541)
- [Doxorubicin co-treated with the compound] affects the localization of CYCS protein (PMID 16868541)
- [Doxorubicin co-treated with the compound] results in increased expression of and results in increased phosphorylation of and results in increased activity of MAPK8 protein (PMID 16868541)
- the compound results in increased expression of and results in increased phosphorylation of and results in increased activity of MAPK8 protein (PMID 16868541)

Compound: Phellinus linteus extract (MeSH C526145)
